2,3-Dihydroxy-3-methylvalerate (cpd02535) in ModelSEED biochemistry

formula C6H11O4, charge -1, mass 147.0; SMILES CCC(C)(O)[C@@H](O)C(=O)[O-]; InChIKey PDGXJDXVGMHUIR-UJURSFKZSA-M

Synonyms: (2R,3R)-2,3-Dihydroxy-3-methylpentanoate; (2R,3R)-2,3-dihydroxy-3-methylpentanoate; (2R,3R)-2,3-dihydroxy-3-methylvalerate; (R)-2,3-dihydroxy-3-methylpentanoate; (R)-2,3-dihydroxy-3-methylvalerate; (R)-2,3-Dihydroxy-3-methylpentanoate; (R)-2,3-Dihydroxy-3-methylvalerate; 2,3-Dihydroxy-3-methylpentanoate

KEGG C04104, C06007; MetaCyc 1-KETO-2-METHYLVALERATE; ChEBI 49258; BiGG 23dhmp

Formed in:
- NADPH + H+ + 2-Aceto-2-hydroxybutanoate <=> NADP + 2,3-Dihydroxy-3-methylvalerate (rxn08764, EC 1.1.1.86)
- NADPH + H+ + acetohydroxybutyrate <=> NADP + 2,3-Dihydroxy-3-methylvalerate (rxn13009)
- 2,3-Dihydroxy-3-methylvalerate [inside] <=> 2,3-Dihydroxy-3-methylvalerate [outside] (rxn33687)
Consumed in:
- NADP + 2,3-Dihydroxy-3-methylvalerate <=> NADPH + H+ + (R)-3-Hydroxy-3-methyl-2-oxopentanoate (rxn03435, EC 1.1.1.86)
- 2,3-Dihydroxy-3-methylvalerate => H2O + 3MOP (rxn03437, EC 4.2.1.9)
- 2,3-Dihydroxy-3-methylvalerate => H2O + (R)-2-Oxo-3-methylpentanoate (rxn09889, EC 4.2.1.9)
- 2,3-Dihydroxy-3-methylvalerate + NAD-P-OR-NOP <=> H+ + 2-Aceto-2-hydroxybutanoate + NADH-P-OR-NOP (rxn43048, EC 1.1.1.383)